One subsystem of iEcHS_1320, a genome-scale metabolic model of Escherichia coli HS: 38 reactions and 29 genes.

- D-Alanyl-D-alanine + H2O => 2 D-Alanine in the cytosol. D-alanine-D-alanine dipeptidase (EC 3.4.13.22), encoded by ddpX [EcHS_A1573].
- H2O + Two disacharide linked murein units, tripeptide crosslinked tetrapeptide (A2pm->D-ala) (middle of chain) => Two linked disacharide tetrapeptide and tripeptide murein units (uncrosslinked, middle of chain) in the periplasm. Murein D,D-endopeptidase (murein3px4p) (periplasm), encoded by dacB [EcHS_A3374] or mepA [EcHS_A2480] or pbpG [EcHS_A2269].
- Two linked disacharide tetrapeptide and tripeptide murein units (uncrosslinked, middle of chain) => N-Acetyl-D-glucosamine(anhydrous)N-Acetylmuramyl-tripeptide + N-Acetyl-D-glucosamine(anhydrous)N-Acetylmuramyl-tetrapeptide in the periplasm. Murein lytic transglycosylase (murein4p3p) (periplasm), encoded by mltE [EcHS_A1295] or EcHS_A2711 or mltC [EcHS_A3124] or slt [EcHS_A4628] or mltA [EcHS_A2959] or mltB [EcHS_A2837].
- N-Acetyl-D-glucosamine(anhydrous)N-Acetylmuramyl-tripeptide + H2O => L-alanine-D-glutamate-meso-2,6-diaminoheptanedioate + N-Acetyl-D-glucosamine(anhydrous)N-Acetylmuramic acid in the periplasm. N-Acetyl-D-glucosamine(anhydrous)N-Acetylmuramyl-tripeptide amidase (periplasm), encoded by amiA [EcHS_A2572] or amiC [EcHS_A2963] or EcHS_A4411.
- L-alanine-D-glutamate-meso-2,6-diaminoheptanedioate [periplasm] + ATP [cytosol] + H2O [cytosol] => L-alanine-D-glutamate-meso-2,6-diaminoheptanedioate [cytosol] + ADP [cytosol] + H+ [cytosol] + Phosphate [cytosol]. Tripeptide (LalaDgluMdap) transport via ABC system (periplasm), encoded by mppA [EcHS_A1446] and oppB [EcHS_A1353] and oppC [EcHS_A1354] and oppD [EcHS_A1355] and oppF [EcHS_A1356].
- L-alanine-D-glutamate-meso-2,6-diaminoheptanedioate + H2O => Meso-2,6-Diaminoheptanedioate + L-alanine-D-glutamate in the cytosol. L-alanyl-gamma-D-glutamyl-meso-diaminopimelate hydrolase, encoded by EcHS_A1442.
- L-alanine-D-glutamate <=> L-alanine-L-glutamate in the cytosol. L-alanyl-gamma-glutamate epimerase (EC 5.1.1.20), encoded by EcHS_A1440.
- L-alanine-L-glutamate + H2O => L-Alanine + L-Glutamate in the cytosol. L-alanyl-gamma-L-glutamate peptidase (EC 3.4.13.18), encoded by pepD [EcHS_A0264].
- L-alanine-D-glutamate-meso-2,6-diaminoheptanedioate + ATP + UDP-N-acetylmuramate => ADP + H+ + Phosphate + UDP-N-acetylmuramoyl-L-alanyl-D-gamma-glutamyl-meso-2,6-diaminopimelate in the cytosol. UDP-N-acetylmuramate:L-alanyl-gamma-D-glutamyl-meso-diaminopimelate ligase, encoded by mpl [EcHS_A4486].
- N-Acetyl-D-glucosamine(anhydrous)N-Acetylmuramic acid [periplasm] + H+ [periplasm] => N-Acetyl-D-glucosamine(anhydrous)N-Acetylmuramic acid [cytosol] + H+ [cytosol]. GlcNAc-anhMurNAc transport in via proton symport (periplasm), encoded by EcHS_A0508.
- N-Acetyl-D-glucosamine(anhydrous)N-Acetylmuramic acid + H2O => N-Acetyl-D-glucosamine + 1,6-anhydrous-N-Acetylmuramate in the cytosol. N-Acetyl-D-glucosamine(anhydrous)N-Acetylmuramyl beta -1,4-N-acetylglucosaminidase, encoded by nagZ [EcHS_A1230].
- N-Acetyl-D-glucosamine + ATP => N-Acetyl-D-glucosamine 6-phosphate + ADP + H+ in the cytosol. N-acetylglucosamine kinase (EC 2.7.1.59), encoded by nagK [EcHS_A1241].
- 1,6-anhydrous-N-Acetylmuramate + ATP + H2O => N-acetylmuramate 6-phosphate + ADP + H+ in the cytosol. 1,6-anhydrous-N-Acetylmuramate kinase, encoded by EcHS_A1716.
- N-Acetyl-D-glucosamine(anhydrous)N-Acetylmuramyl-tripeptide [periplasm] + H+ [periplasm] => N-Acetyl-D-glucosamine(anhydrous)N-Acetylmuramyl-tripeptide [cytosol] + H+ [cytosol]. GlcNAc-anhMurNAc tripeptide transport in via proton symport (periplasm), encoded by EcHS_A0508.
- N-Acetyl-D-glucosamine(anhydrous)N-Acetylmuramyl-tripeptide + H2O => L-alanine-D-glutamate-meso-2,6-diaminoheptanedioate + N-Acetyl-D-glucosamine(anhydrous)N-Acetylmuramic acid in the cytosol. N-Acetyl-D-glucosamine(anhydrous)N-Acetylmuramyl-tripeptide amidase, encoded by ampD [EcHS_A0114].
- N-Acetyl-D-glucosamine(anhydrous)N-Acetylmuramyl-tripeptide + H2O => N-Acetyl-D-glucosamine + 1,6-anhydrous-N-Acetylmuramyl-tripeptide in the cytosol. N-Acetyl-D-glucosamine(anhydrous)N-Acetylmuramyl-tripeptide beta -1,4-N-acetylglucosaminidase, encoded by nagZ [EcHS_A1230].
- 1,6-anhydrous-N-Acetylmuramyl-tripeptide + H2O => L-alanine-D-glutamate-meso-2,6-diaminoheptanedioate + 1,6-anhydrous-N-Acetylmuramate in the cytosol. Anhydrous-N-Acetylmuramyl-tripeptide amidase, encoded by ampD [EcHS_A0114].
- N-Acetyl-D-glucosamine(anhydrous)N-Acetylmuramyl-tetrapeptide + H2O => L-alanine-D-glutamate-meso-2,6-diaminoheptanedioate-D-alanine + N-Acetyl-D-glucosamine(anhydrous)N-Acetylmuramic acid in the periplasm. N-Acetyl-D-glucosamine(anhydrous)N-Acetylmuramyl-tetrapeptide amidase (periplasm), encoded by amiA [EcHS_A2572] or amiC [EcHS_A2963] or EcHS_A4411.
- L-alanine-D-glutamate-meso-2,6-diaminoheptanedioate-D-alanine + H2O => L-alanine-D-glutamate-meso-2,6-diaminoheptanedioate + D-Alanine in the periplasm. Tetrapeptide L,D-carboxypeptidase (periplasm), no gene assigned.
- L-alanine-D-glutamate-meso-2,6-diaminoheptanedioate-D-alanine [periplasm] + ATP [cytosol] + H2O [cytosol] => L-alanine-D-glutamate-meso-2,6-diaminoheptanedioate-D-alanine [cytosol] + ADP [cytosol] + H+ [cytosol] + Phosphate [cytosol]. Tetrapeptide (LalaDgluMdapDala) transport via ABC system (periplasm), encoded by oppA [EcHS_A1352] and oppB [EcHS_A1353] and oppC [EcHS_A1354] and oppD [EcHS_A1355] and oppF [EcHS_A1356].
- L-alanine-D-glutamate-meso-2,6-diaminoheptanedioate-D-alanine + H2O => L-alanine-D-glutamate-meso-2,6-diaminoheptanedioate + D-Alanine in the cytosol. Tetrapeptide L,D-carboxypeptidase, encoded by ldcA [EcHS_A1296].
- L-alanine-D-glutamate-meso-2,6-diaminoheptanedioate-D-alanine + ATP + UDP-N-acetylmuramate => ADP + H+ + Phosphate + UDP-N-acetylmuramoyl-L-alanyl-D-gamma-glutamyl-meso-2,6-diaminopimelate-D-alanine in the cytosol. UDP-N-acetylmuramate:L-alanyl-gamma-D-glutamyl-meso-diaminopimelate-D-alanine ligase, encoded by mpl [EcHS_A4486].
- H2O + UDP-N-acetylmuramoyl-L-alanyl-D-gamma-glutamyl-meso-2,6-diaminopimelate-D-alanine => D-Alanine + UDP-N-acetylmuramoyl-L-alanyl-D-gamma-glutamyl-meso-2,6-diaminopimelate in the cytosol. UDP-N-acetylmuramoyl-L-alanyl-D-gamma-glutamyl-meso-2,6-diaminopimelate-D-alanine L,D-carboxypeptidase, encoded by ldcA [EcHS_A1296].
- N-Acetyl-D-glucosamine(anhydrous)N-Acetylmuramyl-tetrapeptide + H2O => D-Alanine + N-Acetyl-D-glucosamine(anhydrous)N-Acetylmuramyl-tripeptide in the periplasm. N-Acetyl-D-glucosamine(anhydrous)N-Acetylmuramyl-tetrapeptide L,D-carboxypeptidase (periplasmic), no gene assigned.
- N-Acetyl-D-glucosamine(anhydrous)N-Acetylmuramyl-tetrapeptide [periplasm] + H+ [periplasm] => N-Acetyl-D-glucosamine(anhydrous)N-Acetylmuramyl-tetrapeptide [cytosol] + H+ [cytosol]. GlcNAc-anhMurNAc tetrapeptide transport in via proton symport (periplasm), encoded by EcHS_A0508.
- N-Acetyl-D-glucosamine(anhydrous)N-Acetylmuramyl-tetrapeptide + H2O => L-alanine-D-glutamate-meso-2,6-diaminoheptanedioate-D-alanine + N-Acetyl-D-glucosamine(anhydrous)N-Acetylmuramic acid in the cytosol. N-Acetyl-D-glucosamine(anhydrous)N-Acetylmuramyl-tetrapeptide amidase, encoded by ampD [EcHS_A0114].
- N-Acetyl-D-glucosamine(anhydrous)N-Acetylmuramyl-tetrapeptide + H2O => D-Alanine + N-Acetyl-D-glucosamine(anhydrous)N-Acetylmuramyl-tripeptide in the cytosol. N-Acetyl-D-glucosamine(anhydrous)N-Acetylmuramyl-tetrapeptide L,D-carboxypeptidase, encoded by ldcA [EcHS_A1296].
- N-Acetyl-D-glucosamine(anhydrous)N-Acetylmuramyl-tetrapeptide + H2O => N-Acetyl-D-glucosamine + 1,6-anhydrous-N-Acetylmuramyl-tetrapeptide in the cytosol. N-Acetyl-D-glucosamine(anhydrous)N-Acetylmuramyl-tetrapeptide beta -1,4-N-acetylglucosaminidase, encoded by nagZ [EcHS_A1230].
- 1,6-anhydrous-N-Acetylmuramyl-tetrapeptide + H2O => L-alanine-D-glutamate-meso-2,6-diaminoheptanedioate-D-alanine + 1,6-anhydrous-N-Acetylmuramate in the cytosol. Anhydrous-N-Acetylmuramyl-tetrapeptide amidase, encoded by ampD [EcHS_A0114].
- 1,6-anhydrous-N-Acetylmuramyl-tetrapeptide + H2O => D-Alanine + 1,6-anhydrous-N-Acetylmuramyl-tripeptide in the cytosol. Anhydrous-N-Acetylmuramyl-tetrapeptide L,D-carboxypeptidase, encoded by ldcA [EcHS_A1296].
- H2O + Two disacharide linked murein units, pentapeptide crosslinked tetrapeptide (A2pm->D-ala) (middle of chain) => Two linked disacharide pentapeptide and tetrapeptide murein units (uncrosslinked, middle of chain) in the periplasm. Murein D,D-endopeptidase (murein5px4p) (periplasm), encoded by dacB [EcHS_A3374] or mepA [EcHS_A2480] or pbpG [EcHS_A2269].
- H2O + Three disacharide linked murein units (tetrapeptide crosslinked tetrapeptide (A2pm->D-ala) & tetrapeptide corsslinked tetrapeptide (A2pm->D-ala)) (middle of chain) => Three disacharide linked murein units (tetrapeptide crosslinked tetrapeptide (A2pm->D-ala), one uncrosslinked tetrapaptide) (middle of chain) in the periplasm. Murein D,D-endopeptidase (murein4px4px4p) (periplasm), encoded by dacB [EcHS_A3374] or mepA [EcHS_A2480] or pbpG [EcHS_A2269].
- Three disacharide linked murein units (tetrapeptide crosslinked tetrapeptide (A2pm->D-ala), one uncrosslinked tetrapaptide) (middle of chain) => N-Acetyl-D-glucosamine(anhydrous)N-Acetylmuramyl-tetrapeptide + Two disacharide linked murein units, tetrapeptide corsslinked tetrapeptide (A2pm->D-ala) (middle of chain) in the periplasm. Murein lytic transglycosylase (murein4px4p4p) (periplasm), encoded by mltB [EcHS_A2837] or mltE [EcHS_A1295] or mltC [EcHS_A3124] or EcHS_A2711 or slt [EcHS_A4628] or mltA [EcHS_A2959].
- H2O + Two disacharide linked murein units, tetrapeptide corsslinked tetrapeptide (A2pm->D-ala) (middle of chain) => Two linked disacharide tetrapeptide murein units (uncrosslinked, middle of chain) in the periplasm. Murein D,D-endopeptidase (murein4px4p) (periplasm), encoded by dacB [EcHS_A3374] or mepA [EcHS_A2480] or pbpG [EcHS_A2269].
- Two linked disacharide tetrapeptide murein units (uncrosslinked, middle of chain) => 2 N-Acetyl-D-glucosamine(anhydrous)N-Acetylmuramyl-tetrapeptide in the periplasm. Murein lytic transglycosylase (murein4p4p) (periplasm), encoded by EcHS_A2711 or mltC [EcHS_A3124] or slt [EcHS_A4628] or mltA [EcHS_A2959] or mltB [EcHS_A2837] or mltE [EcHS_A1295].
- H2O + Two disacharide linked murein units, tripeptide crosslinked tripeptide (A2pm->A2pm) (middle of chain) => Two linked disacharide tripeptide murein units (uncrosslinked, middle of chain) in the periplasm. Murein L,D-endopeptidase (murein3px3p) (periplasm), no gene assigned.
- Two linked disacharide tripeptide murein units (uncrosslinked, middle of chain) => 2 N-Acetyl-D-glucosamine(anhydrous)N-Acetylmuramyl-tripeptide in the periplasm. Murein lytic transglycosylase (murein3p3p) (periplasm), encoded by mltE [EcHS_A1295] or mltC [EcHS_A3124] or EcHS_A2711 or slt [EcHS_A4628] or mltA [EcHS_A2959] or mltB [EcHS_A2837].
- H2O + Two disacharide linked murein units, pentapeptide corsslinked tripeptide (A2pm->A2pm) (middle of chain) => Two linked disacharide pentapeptide and tripeptide murein units (uncrosslinked, middle of chain) in the periplasm. Murein L,D-endopeptidase (murein5px3p) (periplasm), no gene assigned.

Subsystem: Murein Recycling